# Phosphotransferase system (PTS) (pae02060)

Organism: Pseudomonas aeruginosa PAO1
Source: PAMDB

## Proteins
Phosphoenolpyruvate-protein phosphotransferase ptsP (ptsP, PA0337)

## Metabolites
Cellobiose; D-Glucose; D-Maltose; Fructose 1-phosphate; Galactitol; Galactitol 1-phosphate; Glucosamine 6-phosphate; N-Acetyl-D-Glucosamine 6-Phosphate; N-Acetyl-D-glucosamine; N-Acetyl-D-muramoate; N-Acetyl-b-D-galactosamine; Phosphoenolpyruvic acid; Pyruvic acid; Sorbitol-6-phosphate; Sucrose; Trehalose; Ubiquinol-8; alpha-Lactose